Regulon: YtrA regulon
Organism: Clostridium beijerincki NCIMB 8052
Source: RegPrecise 3
Regulator type: Transcription factor
Size: 4 genes in 1 operons
Method: comparative genomics reconstruction; positions are relative to the first gene's start codon
Biological process: Multidrug resistance; Multidrug efflux; Antibiotic resistance
Regulator family: GntR/Others
Regulator locus tag: Cbei_1885
Regulog: YtrA - Clostridia-1

Regulated operons:
Operon Cbei_1884-ytrA-ytrB-ytrC
  Site: AAGTGTACTATATGAGCTAGTACACTT at 74 (score 6.9)
  Cbei_1884: hypothetical protein
  ytrA (Cbei_1885): Transcriptional regulator, GntR family
  ytrB (Cbei_1886): ABC-type transport system, ATPase component
  ytrC (Cbei_1887): ABC-type transport system, permease component
